Caption: Schematic depiction of the canonical NOTCH signaling pathway. Interaction of membrane-bound NOTCH ligand with the NOTCH extracellular domain (NECD) of the dimeric NOTCH receptor provokes two sequential cleavage steps in the NOTCH transmembrane and intracellular domain (NTMICD) performed by ADAM proteins (NEXT) and γ-secretase (NICD). As a consequence, NOTCH intracellular domain (NICD) is released from membranes and translocates into the nucleus. NICD binds and converts the transcriptional repressor recombination signal binding protein for immunoglobulin kappa J (RBPJκ) into an activator. ADAM a disintegrin and metalloproteinase, BRG1 Brahma-related gene-1, CIR CBF-interacting co-repressor, MAML Mastermind-like, NEXT NOTCH extracellular truncation, PCAF CBP-associated factor, SKIP Ski-interacting protein, SMRT silencing mediator of retinoic acid and thyroid hormone receptor
Paper: WNT and NOTCH signaling in human trophoblast development and differentiation. Bianca Dietrich, et al. Cell Mol Life Sci. 2022;79(6):292. PMC9106601, F2
Pathway figure: WNT and NOTCH signaling in human trophoblast development and differentiation
